Reaction: 2 NADH (MNXM10) + a long-chain fatty acid (MNXM726856) = a long-chain primary fatty alcohol (MNXM1107910) + 2 NAD(+) (MNXM8) + H2O (WATER)
Not balanced or not checked.
Compounds:
- NADH (MNXM10; chebi:57945), C21H27N7O14P2, charge -2, SMILES NC(=O)C1=CN([C@@H]2O[C@H](COP(=O)([O-])OP(=O)([O-])OC[C@H]3O[C@@H](N4C=NC5=C4N=CN=C5N)[C@H](O)[C@@H]3O)[C@@H](O)[C@H]2O)C=CC1
- a long-chain fatty acid (MNXM726856; chebi:57560), CO2*, charge -1, SMILES [*]C(=O)[O-]
- a long-chain primary fatty alcohol (MNXM1107910; chebi:77396), CH3O*, charge 0, SMILES [*]CO
- NAD(+) (MNXM8; chebi:57540), C21H26N7O14P2, charge -1, SMILES NC(=O)C1=CC=C[N+]([C@@H]2O[C@H](COP(=O)([O-])OP(=O)([O-])OC[C@H]3O[C@@H](N4C=NC5=C4N=CN=C5N)[C@H](O)[C@@H]3O)[C@@H](O)[C@H]2O)=C1
- H2O (WATER; mnx:WATER), H2O, charge 0, SMILES [H]O[H]

The same reaction in each source database:
- Rhea: a long-chain primary fatty alcohol + 2 NAD(+) + H2O = a long-chain fatty acid + 2 NADH + 3 H(+)

Names: long-chain-alcohol dehydrogenase
EC numbers: 1.1.1.192 (long-chain-alcohol dehydrogenase)
Source identifiers: Rhea 17977
MetaNetX MNXR165917
